Relations between molecules in a Homo sapiens pathway from INOH.
These relations were computed from reaction records, so a cited paper may support only one of the underlying steps. Where INOH names a whole class, such as kinases, every member is listed, tested or not.

Each of L-glutamic acid, ammonia, L-glutamine is consumed under control of GLS, GLS2.
Each of L-glutamic acid, ammonia is used to produce L-glutamine.
L-glutamine is used to produce L-glutamic acid, ammonia.
GLS controls production of L-glutamic acid, L-glutamine; ammonia [PMID 10719215].
GLS2 controls production of L-glutamic acid, L-glutamine; ammonia [PMID 17267261].
L-glutamic acid reacts with ammonia.

Genes (2): GLS, GLS2
Small molecules (3): L-glutamic acid; L-glutamine; ammonia

Pathway: L-Glutamine + H2O = L-Glutamic acid + NH3 ( Glutamic acid and Glutamine metabolism )